An enzyme

Reaction
* catechol + O2 = 2-hydroxymuconate-6-semialdehyde

Reactions in KEGG
* 2,3-Dihydroxytoluene + Oxygen <=> 2-Hydroxy-6-keto-2,4-heptadienoate (R04089)
* 4-Methylcatechol + Oxygen <=> 2-Hydroxy-5-methyl-cis,cis-muconic semialdehyde (R05295)
* 3-Vinylcatechol + Oxygen <=> 2-Hydroxy-6-oxoocta-2,4,7-trienoate (R05404)
* 4-Chlorocatechol + Oxygen <=> 5-Chloro-2-hydroxymuconic semialdehyde (R05406)
* 3-Sulfocatechol + Oxygen + H2O <=> 2-Hydroxymuconate + Sulfite (R07795)
* Catechol + Oxygen <=> 2-Hydroxymuconate semialdehyde (R00816)

Substrates
* catechol; O2

Products
* 2-hydroxymuconate-6-semialdehyde

Pathways
* Chlorocyclohexane and chlorobenzene degradation (map00361)
* Benzoate degradation (map00362)
* Xylene degradation (map00622)
* Styrene degradation (map00643)
* Metabolic pathways (map01100)
* Microbial metabolism in diverse environments (map01120)

The enzyme described above: catechol 2,3-dioxygenase
EC 1.13.11.2
Class: Oxidoreductases > Acting on single donors with incorporation of molecular oxygen (oxygenases) > With incorporation of two atoms of oxygen
Systematic name: catechol:oxygen 2,3-oxidoreductase (ring-opening)
Also called: 2,3-pyrocatechase; catechol 2,3-oxygenase; catechol oxygenase; metapyrocatechase; pyrocatechol 2,3-dioxygenase; xylE (gene name); catechol:oxygen 2,3-oxidoreductase (decyclizing)

Comment
* Requires FeII. The enzyme initiates the meta-cleavage pathway of catechol degradation.

Orthologs
* catechol 2,3-dioxygenase (dmpB, xylE, K00446)
* catechol 2,3-dioxygenase (catE, K07104)

History
* EC 1.13.11.2 created 1965 as EC 1.13.1.2, transferred 1972 to EC 1.13.11.2, modified 1999, modified 2013

References
* Hayaishi O. Direct oxygenation by O2, oxygenases. In: Boyer PD, Lardy H, Myrback K (eds). The Enzymes. 2nd ed. Vol. 8. New York: Academic Press; 1963. p. 353-371.
* KOJIMA Y et al. Metapyrocatachase: a new catechol-cleaving enzyme. J Biol Chem 236:2223-8 (1961) PMID:13757654
* NOZAKI M et al. METAPYROCATECHASE. I. PURIFICATION, CRYSTALLIZATION AND SOME PROPERTIES. Biochem Z 338:582-90 (1963) PMID:14087325
* Nakai C et al. Purification, subunit structure, and partial amino acid sequence of metapyrocatechase. J Biol Chem 258:2916-22 (1983) PMID:6826545
* Junker F et al. Oxygenation and spontaneous deamination of 2-aminobenzenesulphonic acid in Alcaligenes sp. strain O-1 with subsequent meta ring cleavage and spontaneous desulphonation to 2-hydroxymuconic acid. Biochem J 300 ( Pt 2):429-36 (1994) PMID:8002948
* Junker F et al. 3-Sulphocatechol 2,3-dioxygenase and other dioxygenases (EC 1.13.11.2 and EC 1.14.12.-) in the degradative pathways of 2-aminobenzenesulphonic, benzenesulphonic and 4-toluenesulphonic acids in Alcaligenes sp. strain O-1. Microbiology 140 ( Pt 7):1713-22 (1994) PMID:8075807
